Organism: Homo sapiens
Source: TCDB, family

Members (6):
1. IFITM1, IFITM2, IFITM3, PRRT2, SYNDIG1, TMEM91

Category: Dispanin (Dispanin)